Curated chemical-gene interactions, Comparative Toxicogenomics Database
Organism: Homo sapiens

The compound results in decreased activity of protein:
- PARK7 (PMID 36842454)

Compound: Triallate (MeSH D014214)
